A KEGG ortholog group

[Reactions catalysed]
* ATP + H2O + Tungstate <=> ADP + Orthophosphate + Tungstate (R10531)

[Pathways]
* ABC transporters (map02010)

[Functional classification]
* KEGG Orthology (KO) > Brite Hierarchies > Protein families: signaling and cellular processes > Transporters
* Enzymes > 7. Translocases > 7.3  Catalysing the translocation of inorganic anions and their chelates > 7.3.2  Linked to the hydrolysis of a nucleoside triphosphate > 7.3.2.5  ABC-type molybdate transporter
* Enzymes > 7. Translocases > 7.3  Catalysing the translocation of inorganic anions and their chelates > 7.3.2  Linked to the hydrolysis of a nucleoside triphosphate > 7.3.2.6  ABC-type tungstate transporter
* Transporters > ABC transporters, prokaryotic type > Mineral and organic ion transporters > Molybdate/tungstate transporter

This ortholog is molybdate/tungstate transport system ATP-binding protein.
KEGG ortholog K15497
Symbol: wtpC
EC: 7.3.2.5, 7.3.2.6

[Cross-references]
* COG: COG3839
* GO: 0015412 1901238
* TC: 3.A.1.6.5 3.A.1.6.6 3.A.1.6.8 3.A.1.6.9

[References]
* Bevers LE et al. Tungsten transport protein A (WtpA) in Pyrococcus furiosus: the first member of a new class of tungstate and molybdate transporters. J Bacteriol 188:6498-505 (2006) doi:10.1128/JB.00548-06
